Source: MetaCyc pathway diagram

Processes:
1. pelargonidin-3-O-β-D-glucoside + UDP-β-L-rhamnose => pelargonidin-3-O-rutinoside + UDP
   catalysed by: anthocyanidin 3-O- glucoside 6"-O-rhamnosyltransferase (needs or is activated by Mn2+, Mg2+, Co2+) (inhibited by p-chloromercuribenzoate, N-ethylmaleimide)
2. UDP-α-D-glucose + pelargonidin-3-O-rutinoside => UDP + H+ + pelargonidin-3-O-rutinoside-5-O-β-D-glucoside
   catalysed by: anthocyanidin-3-O-rutinoside-5-O-glucosyltransferase (inhibited by Hg2+)
3. pelargonidin-3-O-β-D-glucoside + trans-caffeoyl-CoA => coenzyme A + pelargonidin 3-O-β-D-caffeoylglucoside
   catalysed by: anthocyanidin glucoside 6''-O-acyltransferase (inhibited by p-chloromercuribenzoate, zinc dichloride, calcium chloride, iron sulfate, copper sulfate); anthocyanidin 3-O-glucoside 6''-O-acyltransferase (inhibited by p-chloromercuribenzoate, N-ethylmaleimide, diethylpyrocarbonate, Zn2+, Al3+)
4. 4-coumaroyl-CoA + pelargonidin-3-O-β-D-glucoside => pelargonidin 3-O-β-D-p-coumaroylglucoside + coenzyme A
   catalysed by: anthocyanidin 3-O-glucoside 6''-O-acyltransferase (inhibited by Al3+, N-ethylmaleimide, diethylpyrocarbonate, Zn2+, p-chloromercuribenzoate); anthocyanidin glucoside 6''-O-acyltransferase (inhibited by iron sulfate, zinc sulfate, p-chloromercuribenzoate, calcium chloride, zinc dichloride, copper sulfate)
5. pelargonidin-3-O-β-D-glucoside + H+ + malonyl-CoA => coenzyme A + pelargonidin-3-O-(6"-O-malonyl-β-D-glucoside)
   catalysed by: anthocyanidin 3-O-glucoside 6"-O-malonyltransferase (inhibited by N-ethylmaleimide, Cu2+); anthocyanidin 3-O-glucoside-3",6"-O-dimalonyltransferase; anthocyanidin 3-O-glucoside 6"-O-malonyltransferase
6. UDP-α-D-glucose + pelargonidin-3-O-β-D-glucoside => pelargonidin-3,5-di-O-β-D-glucoside + UDP
   catalysed by: UDP-D-glucose:delphinidin-3-O-β-D-glucoside 5-O-glucosyltransferase [multifunctional] (inhibited by p-chloromercuribenzoate); anthocyanin 5-O-glucosyltransferase (inhibited by p-chloromercuribenzoate)

This is the pathway pelargonidin conjugates biosynthesis

Identifier: PWY-5139
